Caption: Biosynthetic pathway for the 2-hydroxy-7-methoxy-5-methyl-1-naphthoic acid moiety (boxed) of the NCS chromophore (). A, subcluster of genes within the NCS biosynthetic cluster encoding enzymes for the biosynthesis of the naphthoic acid moiety, (B) early and (C) revised proposal for the biosynthesis of 9 and its incorporation into 1, and (D) other antitumor antibiotics containing structurally related naphthoic acid moieties (boxed).
Paper: Regiospecific O-Methylation of Naphthoic Acids Catalyzed by NcsB1, an O-Methyltransferase Involved in the Biosynthesis of the Enediyne Antitumor Antibiotic Neocarzinostatin. Yinggang Luo, et al. J Biol Chem. 2008 May 23;283(21):14694-14702. PMC2386921, F1
Pathway figure: Biosynthetic pathway for the 2-hydroxy-7-methoxy-5-methyl-1-naphthoic acid moiety (boxed) of the NCS chromophore ()
